Tpst2 (MGI:MGI:1309516)
Organism: Mus musculus
Type: Gene Ontology causal activity model

Annotated activities:
- Tpst2 acts causally upstream of or within peptidyl-tyrosine sulfation (occurs in epididymis) [mutant phenotype: PMID 17046811]
- Tpst2 acts causally upstream of or within fusion of sperm to egg plasma membrane involved in single fertilization [mutant phenotype: PMID 21339297]
- Tpst2 acts causally upstream of or within peptidyl-tyrosine sulfation (occurs in sperm) [mutant phenotype: PMID 17046811]
- Tpst2 acts causally upstream of or within prevention of polyspermy [mutant phenotype: PMID 21339297]
- Tpst2 has protein-tyrosine sulfotransferase activity; occurs in sperm [mutant phenotype: PMID 17046811]
- Tpst2 has protein-tyrosine sulfotransferase activity; occurs in epididymis [mutant phenotype: PMID 17046811]